Purine and Pyrimidine Biosynthesis in Escherichia coli ED1a
Subsystem of iECED1_1282, a genome-scale metabolic model of Escherichia coli ED1a. It holds 26 reactions and 22 genes.

reaction | equation | compartment | EC | gene rule | PMID
Phosphoribosylaminoimidazole carboxylase (mutase rxn) | 5-amino-1-(5-phospho-D-ribosyl)imidazole-4-carboxylate ⇌ 5-phosphoribosyl-5-carboxyaminoimidazole | cytosol | 5.4.99.18 | purE [ECED1_0542] | -
Aspartate carbamoyltransferase | L-Aspartate + Carbamoyl phosphate → N-Carbamoyl-L-aspartate + H+ + Phosphate | cytosol | 2.1.3.2 | (pyrI [ECED1_5099] and pyrB [ECED1_5100]) or pyrB [ECED1_5100] | -
Dihydroorotase | (S)-Dihydroorotate + H2O ⇌ N-Carbamoyl-L-aspartate + H+ | cytosol | 3.5.2.3 | pyrC [ECED1_1206] | -
CTP synthase (glutamine) | ATP + L-Glutamine + H2O + UTP → ADP + CTP + L-Glutamate + 2 H+ + Phosphate | cytosol | 6.3.4.2 | pyrG [ECED1_3233] | -
Dihydoorotic acid dehydrogenase (quinone8) | (S)-Dihydroorotate + Ubiquinone-8 → Orotate + Ubiquinol-8 | cytosol | - | pyrD [ECED1_0968] | -
Orotate phosphoribosyltransferase | Orotidine 5'-phosphate + Diphosphate ⇌ Orotate + 5-Phospho-alpha-D-ribose 1-diphosphate | cytosol | 2.4.2.10 | pyrE [ECED1_4326] | -
Glutamine phosphoribosyldiphosphate amidotransferase | L-Glutamine + H2O + 5-Phospho-alpha-D-ribose 1-diphosphate → L-Glutamate + Diphosphate + 5-Phospho-beta-D-ribosylamine | cytosol | 2.4.2.14 | purF [ECED1_2776] | -
Phosphoribosylglycinamide synthase | ATP + Glycine + 5-Phospho-beta-D-ribosylamine ⇌ ADP + N1-(5-Phospho-D-ribosyl)glycinamide + H+ + Phosphate | cytosol | 6.3.4.13 | purD [ECED1_4712] | -
Phosphoribosylglycinamide formyltransferase | 10-Formyltetrahydrofolate + N1-(5-Phospho-D-ribosyl)glycinamide ⇌ N2-Formyl-N1-(5-phospho-D-ribosyl)glycinamide + H+ + 5,6,7,8-Tetrahydrofolate | cytosol | 2.1.2.2 | purN [ECED1_2924] | -
Phosphoribosylformylglycinamidine synthase | ATP + N2-Formyl-N1-(5-phospho-D-ribosyl)glycinamide + L-Glutamine + H2O → ADP + 2-(Formamido)-N1-(5-phospho-D-ribosyl)acetamidine + L-Glutamate + H+ + Phosphate | cytosol | 6.3.5.3 | purL [ECED1_2985] | -
Phosphoribosylaminoimidazole synthase | ATP + 2-(Formamido)-N1-(5-phospho-D-ribosyl)acetamidine → ADP + 5-amino-1-(5-phospho-D-ribosyl)imidazole + 2 H+ + Phosphate | cytosol | 6.3.3.1 | purM [ECED1_2923] | -
Phosphoribosylaminoimidazole carboxylase | 5-amino-1-(5-phospho-D-ribosyl)imidazole + ATP + Bicarbonate → 5-phosphoribosyl-5-carboxyaminoimidazole + ADP + H+ + Phosphate | cytosol | 6.3.4.18 | purK [ECED1_0541] | -
Phosphoribosylaminoimidazolecarboxamide formyltransferase | 10-Formyltetrahydrofolate + 5-Amino-1-(5-Phospho-D-ribosyl)imidazole-4-carboxamide ⇌ 5-Formamido-1-(5-phospho-D-ribosyl)imidazole-4-carboxamide + 5,6,7,8-Tetrahydrofolate | cytosol | 2.1.2.3 | purH [ECED1_4713] | -
IMP cyclohydrolase | H2O + IMP ⇌ 5-Formamido-1-(5-phospho-D-ribosyl)imidazole-4-carboxamide | cytosol | 2.1.2.3, 3.5.4.10 | purH [ECED1_4713] | -
GAR transformylase-T | ATP + Formate + N1-(5-Phospho-D-ribosyl)glycinamide → ADP + N2-Formyl-N1-(5-phospho-D-ribosyl)glycinamide + H+ + Phosphate | cytosol | 2.1.2.- | purT [ECED1_2054] | -
Dihydroorotic acid (menaquinone-8) | (S)-Dihydroorotate + Menaquinone 8 → Menaquinol 8 + Orotate | cytosol | - | pyrD [ECED1_0968] | -
Orotidine-5'-phosphate decarboxylase | H+ + Orotidine 5'-phosphate → CO2 + UMP | cytosol | 4.1.1.23 | pyrF [ECED1_1491] | -
Phosphoribosylaminoimidazolesuccinocarboxamide synthase | 5-amino-1-(5-phospho-D-ribosyl)imidazole-4-carboxylate + L-Aspartate + ATP → (S)-2-[5-Amino-1-(5-phospho-D-ribosyl)imidazole-4-carboxamido]succinate + ADP + H+ + Phosphate | cytosol | 6.3.2.6 | purC [ECED1_2911] | -
Adenylosuccinate lyase | (S)-2-[5-Amino-1-(5-phospho-D-ribosyl)imidazole-4-carboxamido]succinate ⇌ 5-Amino-1-(5-Phospho-D-ribosyl)imidazole-4-carboxamide + Fumarate | cytosol | 4.3.2.2 | purB [ECED1_1275] | -
Adenylsuccinate lyase | N6-(1,2-Dicarboxyethyl)-AMP ⇌ AMP + Fumarate | cytosol | 4.3.2.2 | purB [ECED1_1275] | -
Fumarate dependent DHORD | (S)-Dihydroorotate + Fumarate → Orotate + Succinate | cytosol | 1.3.98.1 | - | -
Phosphoribosylaminoimidazolesuccinocarboxamide synthase | 5-amino-1-(5-phospho-D-ribosyl)imidazole-4-carboxylate + L-Aspartate + ATP ⇌ (S)-2-[5-Amino-1-(5-phospho-D-ribosyl)imidazole-4-carboxamido]succinate + ADP + H+ + Phosphate | cytosol | 6.3.2.6 | purC [ECED1_2911] | -
Adenylosuccinate synthase | L-Aspartate + GTP + IMP → N6-(1,2-Dicarboxyethyl)-AMP + GDP + 2 H+ + Phosphate | cytosol | 6.3.4.4 | purA [ECED1_4962] | -
GMP reductase | GMP + 2 H+ + NADPH → IMP + NADP+ + Ammonium | cytosol | 1.7.1.7 | guaC [ECED1_0103] | -
IMP dehydrogenase | H2O + IMP + NAD+ → H+ + NADH + Xanthosine 5'-phosphate | cytosol | 1.1.1.205 | guaB [ECED1_2932] | -
GMP synthase | ATP + L-Glutamine + H2O + Xanthosine 5'-phosphate → AMP + L-Glutamate + GMP + 2 H+ + Diphosphate | cytosol | 6.3.5.2 | guaA [ECED1_2931] | -

Genes: purH, purK, purE, purB, purA, pyrI, pyrB, pyrG, purF, purN, purT, guaC, guaA, pyrD, pyrC, guaB, pyrF, pyrE, purD, purM, purC, purL